Synapsis initiation complex
Organism: Saccharomyces cerevisiae S288C
Complex Portal accession: CPX-1386

Forms at axial association sites, where the chromosomes are in close contact, and is required for polymerization of ZIP1 (P31111) along the lengths of chromosomes during synapsis, the pairing of two homologous chromosomes that occurs during meiosis. ZIP1 polymerization into oligomeric arrays of transverse filaments leads to the formation of the synaptonemal complex, a proteinaceous connection between homologous chromosomes which forms during meiotic prophase. The accumulation of the ZIP1 appears to require the SUMO E3 ligase activity of CST9. The complex may also promote MSH4-MSH5 complex (CPX-1704)-mediated crossovers, the exchange of genetic material between homologous chromosomes during meiosis.

Gene Ontology: SUMO transferase activity (GO:0019789); condensed nuclear chromosome (GO:0000794); protein sumoylation (GO:0016925); regulation of synaptonemal complex assembly (GO:0090173); homologous recombination (GO:0035825); synapsis initiation complex (GO:0106069); synapsis (GO:0007129)

Components:
- SPO16 (Sporulation-specific protein 16, UniProt P17122)
- SPO22 (Sporulation-specific protein 22, UniProt P40511)
- ZIP2 (Protein ZIP2, UniProt P53061)
- CST9 (Chromosome stability protein 9, UniProt Q06032)

Evidence: biological system reconstruction evidence based on inference from background scientific knowledge used in manual assertion (ECO:0005547)